MNXR200277: reaction in the MetaNetX namespace

Reaction: [CorL polyketide synthase] intermediate II + H(+) + NADPH = [CorL polyketide synthase] intermediate III + NADP(+)
Mass and charge balanced.
Compounds:
- [CorL polyketide synthase] intermediate II (MNXM1562815; metacycM:CorL-Intermediate-II), C25H39N3O9PS*2, charge -1, SMILES [*]N[C@@H](COP(=O)([O-])OCC(C)(C)[C@@H](O)C(=O)NCCC(=O)NCCSC(=O)/C=C/C/C(C)=C/C/C=C/C)C([*])=O
- H(+) (MNXM1; mnx:PROTON), H, charge 1, SMILES [H+]
- NADPH (MNXM738702; chebi:57783), C21H26N7O17P3, charge -4, SMILES NC(=O)C1=CN([C@@H]2O[C@H](COP(=O)([O-])OP(=O)([O-])OC[C@H]3O[C@@H](N4C=NC5=C4N=CN=C5N)[C@H](OP(=O)([O-])[O-])[C@@H]3O)[C@@H](O)[C@H]2O)C=CC1
- [CorL polyketide synthase] intermediate III (MNXM1562816; metacycM:CorL-Intermediate-III), C25H41N3O9PS*2, charge -1, SMILES [*]N[C@@H](COP(=O)([O-])OCC(C)(C)[C@@H](O)C(=O)NCCC(=O)NCCSC(=O)CCC/C(C)=C/C/C=C/C)C([*])=O
- NADP(+) (MNXM5; chebi:58349), C21H25N7O17P3, charge -3, SMILES NC(=O)C1=CC=C[N+]([C@@H]2O[C@H](COP(=O)([O-])OP(=O)([O-])OC[C@H]3O[C@@H](N4C=NC5=C4N=CN=C5N)[C@H](OP(=O)([O-])[O-])[C@@H]3O)[C@@H](O)[C@H]2O)=C1

The same reaction in each source database:
- MetaCyc RXN-23773: [CorL polyketide synthase] intermediate III + NADP+ <= [CorL polyketide synthase] intermediate II + NADPH + H+
